Text mining of the figure suggests these Homo sapiens genes: STAR, CYP11A1, CYP17A1, HSD3B2, CYP11B1, CYP19A1, CYP21A2, SRD5A1, HSD17B3, SRD5A2, AKR1C1

Caption: The steroidogenesis pathway, highlighting key enzymatic conversions involved in steroid hormone biosynthesis within the adrenal cortex. Each enzyme, represented by its gene symbol, is shown at the point of conversion it catalyzes. In cases of 3β-hydroxysteroid dehydrogenase type 2 deficiency, the pathway is disrupted at several points, as indicated by the red “X” marks. HSD3B2, 3β-hydroxysteroid dehydrogenase type 2; StAR, Steroidogenic acute regulatory protein; CYP11A1, Cholesterol side-chain cleavage enzyme; CYP17A1, 17α-hydroxylase/17,20-lyase; CYP21A2, 21-hydroxylase; CYP11B1, 11β-hydroxylase, CYP11B2, Aldosterone synthase; HSD17B3, 17β-hydroxysteroid dehydrogenase type 3; AKR1C1/3, Aldo-keto reductase family 1, member C1/3; SRD5A1, Steroid 5α-reductase type 1; SRD5A2, Steroid 5α-reductase type 2; HSD17B, 17β-hydroxysteroid dehydrogenase; DHEA, Dehydroepiandrosterone; 11-keto-DHT, 11-keto-dihydrotestosterone; 11-keto-T, 11-keto-testosterone; 11β-OH-T, 11β-hydroxytestosterone; 11β-OHT, 11β-hydroxytestosterone
Paper: Diagnostic and therapeutic pitfalls in the management of pediatric patients with 3β-hydroxysteroid dehydrogenase type 2 (3β-HSD2) deficiency - a single center experience. Zuzanna Gawlik, et al. Front Endocrinol (Lausanne). 2025;16(NA). PMC12507618, F1
Pathway figure: Steroidogenesis pathway, highlighting key enzymatic conversions involved in steroid hormone biosynthesis within the adrenal cortex
